Reaction: S-adenosyl-L-homocysteine + a 5-methylcytosine1962 in 23S rRNA + H(+) = S-adenosyl-L-methionine + a cytosine1962 in 23S rRNA
Mass and charge balanced.
Compounds:
- S-adenosyl-L-homocysteine (MNXM1102167; chebi:57856), C14H20N6O5S, charge 0, SMILES NC1=NC=NC2=C1N=CN2[C@@H]1O[C@H](CSCC[C@H]([NH3+])C(=O)[O-])[C@@H](O)[C@H]1O
- a 5-methylcytosine1962 in 23S rRNA (MNXM14386; metacycM:23S-rRNA-5-methylcytosine1962), C10H13N3O11P2*2, charge -2, SMILES [*]OP(=O)([O-])OC[C@H]1O[C@@H](N2C=C(C)C(N)=NC2=O)[C@H](O)[C@@H]1OP(=O)([O-])O[*]
- H(+) (MNXM1; mnx:PROTON), H, charge 1, SMILES [H+]
- S-adenosyl-L-methionine (MNXM1363767; chebi:59789), C15H23N6O5S, charge 1, SMILES C[S+](CC[C@H]([NH3+])C(=O)[O-])C[C@H]1O[C@@H](N2C=NC3=C2N=CN=C3N)[C@H](O)[C@@H]1O
- a cytosine1962 in 23S rRNA (MNXM14395; metacycM:23S-rRNA-cytosine-1962), C9H11N3O11P2*2, charge -2, SMILES [*]OP(=O)([O-])OC[C@H]1O[C@@H](N2C=CC(N)=NC2=O)[C@H](O)[C@@H]1OP(=O)([O-])O[*]

The same reaction in each source database:
- MetaCyc: S-adenosyl-L-methionine + a cytosine1962 in 23S rRNA => a 5-methylcytosine1962 in 23S rRNA + S-adenosyl-L-homocysteine + H+
- ModelSEED: S-Adenosyl-L-methionine + 23S-rRNA-cytosine-1962 = S-Adenosyl-homocysteine + H+ + 23S-rRNA-5-methylcytosine1962

Names: RlmI; 23S rRNA (cytosine1962-C5)-methyltransferase; RXN-11602.c; S-adenosyl-L-methionine:23S rRNA (cytosine1962-C5)-methyltransferase; YccW; rRNA large subunit methyltransferase I; 23S rRNA (cytosine(1962)-C(5))-methyltransferase
EC numbers: 2.1.1.191 (23S rRNA (cytosine(1962)-C(5))-methyltransferase)
Source identifiers: MetaCyc RXN-11602, ModelSEED rxn21984
MetaNetX MNXR117042
